JA biosynthesis and degradation pathways are up-regulated simultaneously in response to NO2
Short-Term Exposure to Nitrogen Dioxide Provides Basal Pathogen Resistance. Dörte Mayer, et al. Plant Physiol. 2018 Sep;178(1):468-487. PMC6130038, F5

JA biosynthesis and degradation pathways are up-regulated simultaneously in response to NO2. The schematic pathway of jasmonate metabolism illustrates the change in expression levels [log2(FC)] of the respective genes obtained from the microarray analysis immediately (0 h, left part of the colored sections) or 6 h (right part of the colored sections) after fumigation with 10 µL L−1 NO2. Expression levels of all depicted genes can be found in Supplemental Table S1. JAR1, Jasmonate-amido synthetase; JMT, JA-carboxyl methyltransferase; MeJA, methyl jasmonate

Automatic matches of the figure's words to Homo sapiens gene names (unchecked): AOC2, AOC1
